# Mutation-inactivated PRKN to Parkin-mediated ubiquitination
KEGG network element N01024, Homo sapiens
Type: Variant

[Definition]
UBCH7/8 // PRKN* // CDCREL1

[Steps]
(1) UBCH7/8 (UBE2L3, UBE2L6) has lost its interaction with PRKN*.
(2) PRKN* has lost its interaction with CDCREL1 (SEPTIN5).

[Variants]
* 5071v1 (PRKN*)  PRKN mutation

[Genes]
* UBE2L3; ubiquitin conjugating enzyme E2 L3 (GeneID 7332)
* UBE2L6; ubiquitin conjugating enzyme E2 L6 (GeneID 9246)
* PRKN; parkin RBR E3 ubiquitin protein ligase (GeneID 5071)
* SEPTIN5; septin 5 (GeneID 5413)

[Network maps]
* Parkinson disease (nt06463)
* Pathways of neurodegeneration (nt06466)

[Pathways]
* Parkinson disease (hsa05012)

[Diseases]
* Parkinson disease (H00057)

[References]
* Zhang Y et al. Parkin functions as an E2-dependent ubiquitin- protein ligase and promotes the degradation of the synaptic vesicle-associated protein, CDCrel-1. Proc Natl Acad Sci U S A 97:13354-9 (2000) doi:10.1073/pnas.240347797
* Dev KK et al. Part I: parkin-associated proteins and Parkinson's disease. Neuropharmacology 45:1-13 (2003) doi:10.1016/s0028-3908(02)00337-4
